xanthohumol C
Homo sapiens, Comparative Toxicogenomics Database, MeSH C531135

Effects on cell and tissue processes:
- xanthohumol C analog results in increased apoptotic process, in Hepatic Stellate Cells, Cell Line, Transformed (PMID 26201061)
- xanthohumol C results in increased apoptotic process, in Hepatic Stellate Cells, Cell Line, Transformed (PMID 26201061)
- xanthohumol C analog results in decreased cell population proliferation, in Hepatic Stellate Cells, Cell Line, Transformed (PMID 26201061)
- xanthohumol C results in decreased cell population proliferation, in Hepatic Stellate Cells, Cell Line, Transformed (PMID 26201061)
- xanthohumol C analog results in increased negative regulation of mitotic cell cycle, in Hepatic Stellate Cells, Cell Line, Transformed (PMID 26201061)
- xanthohumol C results in increased negative regulation of mitotic cell cycle, in Hepatic Stellate Cells, Cell Line, Transformed (PMID 26201061)
- xanthohumol C analog results in increased release of cytochrome c from mitochondria, in Hepatic Stellate Cells, Cell Line, Transformed (PMID 26201061)
- xanthohumol C results in increased release of cytochrome c from mitochondria, in Hepatic Stellate Cells, Cell Line, Transformed (PMID 26201061)
